An enzyme

This enzyme is Deleted entry.
EC 2.3.1.124
Class: Transferases > Acyltransferases > Transferring groups other than aminoacyl groups

Comment
- Deleted entry: diacylglycerol acyltransferase. Already listed as EC 2.3.1.20, diacylglycerol O-acyltransferase

History
- EC 2.3.1.124 created 1990, deleted 1992
